NAD biosynthesis II from tryptophan
Homo sapiens pathway, WikiPathways WP2485
Classified as: nicotinamide adenine dinucleotide biosynthetic pathway; classic metabolic pathway

As a general rule, most prokaryotes utilize the aspartate de novo pathway, in which the nicotinate moiety of NAD is synthesized from aspartate (see NAD biosynthesis I (from aspartate)). In eukaryotes, the de novo pathway starts with tryptophan (this pathway).
The role of tryptophan as a precursor in eukaryotic NAD biosynthesis was first suggested by nutritional studies in which humans stricken with pellagra, a nicotinamide (niacine) deficiency disease, recovered after the addition of tryptophan or niacin to their diets (Krehl et al). Other studies established tryptophan as a precursor of NAD in many animal and plant systems (Foster et al). This pathway is closely related to the catabolic pathway of tryptophan (tryptophan degradation I (via anthranilate)), suggesting an evolutionary link between the two.

Though rare, the synthesis of NAD from tryptophan in prokaryotes has been observed in several organisms. Wilson and Henderson reported that Xanthomonas arboricola pv. pruni requires niacin for growth and can use tryptophan or 3-hydroxyanthranilic acid as a substitute [Wilson63]. Some members of the Actinomycete group were also reported to utilize tryptophan for NAD biosynthesis (Lingens et al).

Recent studies based on comparative genome analysis have identified the five genes involved in the "eukaryotic" pathway in several bacterial strains, confirming that some bacteria may indeed utilize this pathway rather than the aspartate pathway (Kurnasov et al).

In yeast, the de novo pathway consists of six enzymatic steps (catalyzed by the products of the BNA genes) and one non-enzymatic reaction. After the last enzymatic reaction (catalyzed by Bna6p), the de novo pathway converges with the salvage pathway (Panozzo et al).

In plants:

In plants current evidence strongly supports the NAD biosynthetic route from L-aspartate (NAD biosynthesis I (from aspartate)). However, the finding of gene homologs encoding enzymes of the early steps in the kynurenine pathway (this pathway) in the genome sequence of rice (Oryza sativa) does not rule out this pathway in monocotyledones and remains to be further investigated (Katoh et al).

Adapted from   BioCyc.

Steps of the pathway (the order is not curated; it follows the arrows of the diagram):
1. L-Tryptophan + (Oxygen, H⁺) leads to N'-Formylkynurenine (catalysed by TDO2)
2. N'-Formylkynurenine + H₂O leads to L-Kynurenine + (Formic acid, H⁺) (catalysed by AFMID)
3. L-Kynurenine + (NADPH, Oxygen, H⁺) leads to L-3-Hydroxykynurenine + (H₂O, NADP) (catalysed by KMO)
4. L-3-Hydroxykynurenine + H₂O leads to 3-Hydroxyanthranilic acid + (L-Alanine, H⁺) (catalysed by KYNU)
5. 3-Hydroxyanthranilic acid + Oxygen leads to 2-Amino-3-carboxymuconic acid semialdehyde (catalysed by HAAO)
6. 2-Amino-3-carboxymuconic acid semialdehyde leads to Quinolinic acid + (H₂O, H⁺)
7. Quinolinic acid + (Phosphoribosyl pyrophosphate, H⁺) leads to Nicotinic acid mononucleotide + (pyrophosphate, Carbon dioxide) (catalysed by QPRT)
8. Nicotinic acid mononucleotide + (H⁺, ATP) leads to Nicotinic acid adenine dinucleotide + Diphosphate (catalysed by NMNAT1)
9. Nicotinic acid adenine dinucleotide + (ATP, L-Glutamine, H₂O) leads to NAD + (L-Glutamic acid, Diphosphate, AMP, H⁺) (catalysed by NADSYN1)

Gene products (8): QPRT, KYNU, AFMID, HAAO, KMO, NADSYN1, TDO2, NMNAT1

Small molecules: N'-Formylkynurenine (HMDB0001200), ATP (HMDB0000538), Formic acid (HMDB0000142), Oxygen (HMDB0001377), H⁺ (HMDB0059597), L-Alanine (HMDB0000161), Nicotinic acid adenine dinucleotide (HMDB0001179), 2-Amino-3-carboxymuconic acid semialdehyde (HMDB0001330), pyrophosphate (CAS 2466-09-3), L-Glutamine (HMDB0000641), H₂O (HMDB0002111), Diphosphate (HMDB0000250), NADPH (HMDB0000221), Phosphoribosyl pyrophosphate (HMDB0000280), NADP (HMDB0000217), L-Kynurenine (HMDB0000684), 3-Hydroxyanthranilic acid (HMDB0001476), NAD (HMDB0000902), Carbon dioxide (HMDB0001967), L-Tryptophan (HMDB0000929), Quinolinic acid (HMDB0000232), L-Glutamic acid (HMDB0000148), AMP (HMDB0000045), Nicotinic acid mononucleotide (HMDB0001132), L-3-Hydroxykynurenine (HMDB0011631)

Diagram labels: spontaneous